Pathway: gluconeogenesis
Organism: Burkholderia cenocepacia (strain ATCC BAA-245 / DSM 16553 / LMG 16656 / NCTC 13227 / J2315 / CF5610) (Burkholderia cepacia (strain J2315))

Class: Carbohydrate biosynthesis

Member: Fructose-1,6-bisphosphatase class 1, gene fbp (BceJ2315_29400), UniProt B4EB94, EC 3.1.3.11
  beta-D-fructose 1,6-bisphosphate + H2O = beta-D-fructose 6-phosphate + phosphate [RHEA:11064]
  Cofactors: Mg(2+)
  Location: Cytoplasm
  Evidence for the pathway: by sequence model
Member: Glucose-6-phosphate isomerase, gene pgi (BceJ2315_19530), UniProt B4EBL7, EC 5.3.1.9
  alpha-D-glucose 6-phosphate = beta-D-fructose 6-phosphate [RHEA:11816]
  Location: Cytoplasm
  Function: Catalyzes the reversible isomerization of glucose-6-phosphate to fructose-6-phosphate.
  Evidence for the pathway: by sequence model
